Compound: Hederagenin 3-O-arabinoside
KEGG compound C08953
Also called: Cauloside A

[Properties]
- Formula: C35H56O8
- Exact mass: 604.3975
- Mol weight: 604.81

[Classification]
- Phytochemical compounds > Terpenoids > Triterpenoids (C30) > Others
- Glycosides > O-glycosides > Saponins > Triterpenoid

[Cross-references]
- CAS: 17184-21-3
- PubChem: 11145
- KNApSAcK: C00003527 C00032848
- NIKKAJI: J38.802E
